Relations of Homo sapiens IL31RA in Comparative Toxicogenomics Database, through Pathway Commons
Pathway Commons computed the links between genes from records about chemicals. Many just mean that two genes share a chemical or a treatment in the cited papers.

IL31RA has its expression controlled by TGFB1 [PMID 30165855].
IL31RA has its state changed by SLC10A1 [PMID 27129696, 32209977].
IL31RA is affected by 17beta-estradiol [PMID 30165855]; 2-palmitoylglycerol [PMID 37199045]; N(alpha)-methyl-L-tryptophan [PMID 31054353]; S-(1,2-dichlorovinyl)-L-cysteine [PMID 35811015]; all-trans-retinoic acid [PMID 33167477]; benzo[a]pyrene [PMID 32234424, 35870112]; cadmium atom [PMID 35301059]; crocidolite asbestos [PMID 17331233]; cyclosporin A [PMID 20106945]; dioxygen [PMID 26516004]; fluorescein 5-isothiocyanate; formaldehyde [PMID 27905399]; lipopolysaccharide [PMID 35811015]; paracetamol [PMID 29067470].